ASS1P5 (Homo sapiens): relations recorded in Comparative Toxicogenomics Database

ASS1P5 is affected by aristolochic acid A [PMID 33212167].